Causal activity model. Organism: Mus musculus.

1. activity of MGI:7579358 [mutant phenotype: PMID 22723905]
   is causally upstream of or within chromatin organization [mutant phenotype: PMID 22723905]
2. activity of MGI:7579358 [mutant phenotype: PMID 22723905]
   is causally upstream of or within genomic imprinting [mutant phenotype: PMID 22723905]

Gene products: MGI:7579358

Model: Plagl1it (MGI:MGI:7579358)